Organism: Homo sapiens
Source: OmniPath curated transcription factor targets

Targets, with the resources that list them (1):
- CSF1R (colony stimulating factor 1 receptor): SIGNOR; PMID 33941620

Transcription factor: HDLBP (high density lipoprotein binding protein)
